Organism: Escherichia coli K-12 MG1655
Source: RegulonDB 14.5
Location: 381351-382579, forward strand
Promoter sequences: the transcription start is the capital letter

Genes in order:
1. insC1 (b0360): IS2 element protein InsA
2. insCD1 (None): IS2 element transposase InsAB'
3. insD1 (b0361): IS2 element protein

Transcription units:
- insC1, insCD1, insD1. Weak evidence.

Operon: insC1CD1D1
